SMAD4 (SMAD family member 4)
Homo sapiens, PhosphoSitePlus regulatory sites

Protein type: DNA-binding; Nuclear receptor co-regulator; Transcription, coactivator/corepressor
UniProt: Q13485

Modified sites with a known effect (13):
- T77 phosphorylation: KCVTIQRtLDGRLQV | domain MH1 | function: molecular association, regulation | process: transcription, altered | other binding: DNA (disrupted) | note: negatively regulates TGFbeta signaling | PMID 20974850
- K113 sumoylation: KNELKHVkYCQYAFD | domain MH1 | function: protein stabilization; intracellular localization | process: transcription, induced; transcription, inhibited; signaling pathway regulation | PMID 12621041; 12740389; 14750902; 15028714
- K159 sumoylation: APSSMMVkDEYVHDF | function: molecular association, regulation; protein stabilization; intracellular localization | process: transcription, induced; transcription, inhibited; signaling pathway regulation | protein binding: DAXX (induced) | note: binding to DAXX induces DAXX recruitment to SMAD4 targeted promoter, further regulating TGF-beta signaling | PMID 12621041; 12740389; 14514699; 14750902; 15028714; 15637079
- Y195 phosphorylation: NRASTETySTPALLA | function: molecular association, regulation | process: cell cycle regulation; carcinogenesis, induced; cell growth, induced; transcription, inhibited | protein binding: p300 (disrupted); CBP (disrupted); H3 (disrupted) | note: binding to p300 promotes p300 binding to DNA | PMID 36959211
- T197 phosphorylation: ASTETYStPALLAPS | function: protein degradation; ubiquitination | process: carcinogenesis, induced; cell motility, induced; cell growth, induced; transcription, induced | PMID 35437307
- T265 phosphorylation: ATYHHNStTTWTGSR | function: protein degradation; molecular association, regulation; ubiquitination | process: carcinogenesis, inhibited; transcription, inhibited; signaling pathway regulation | protein binding: BTRC (induced) | PMID 25373906
- T269 phosphorylation: HNSTTTWtGSRTAPY | function: protein degradation; molecular association, regulation; ubiquitination | process: carcinogenesis, inhibited; transcription, inhibited; signaling pathway regulation | protein binding: BTRC (induced) | PMID 25373906
- T273 phosphorylation: TTWTGSRtAPYTPNL | function: protein degradation; molecular association, regulation; ubiquitination | process: carcinogenesis, inhibited; transcription, inhibited; signaling pathway regulation | protein binding: BTRC (induced) | PMID 25373906
- T277 phosphorylation: GSRTAPYtPNLPHHQ | function: activity, induced; molecular association, regulation; intracellular localization; phosphorylation | process: transcription, induced | protein binding: TIF1A (disrupted); USP9X (induced) | note: a priming site for T269, T265 and T273 phosphorylations | PMID 25373906; 28115363
- Y301 phosphorylation: MPPHPGHyWPVHNEL | function: molecular association, regulation | process: cell cycle regulation; carcinogenesis, induced; cell growth, induced; transcription, inhibited | protein binding: p300 (disrupted); CBP (disrupted); H3 (disrupted) | note: binding to p300 promotes p300 binding to DNA | PMID 36959211
- Y322 phosphorylation: SNHPAPEyWCSIAYF | function: molecular association, regulation | process: cell cycle regulation; carcinogenesis, induced; cell growth, induced; transcription, inhibited | protein binding: p300 (disrupted); CBP (disrupted); H3 (disrupted) | note: binding to p300 promotes p300 binding to DNA | PMID 36959211
- K507 ubiquitylation: ILRMSFVkGWGPDYP | domain MH2 | function: molecular association, regulation | process: transcription, induced; signaling pathway regulation | protein binding: SMAD3 (induced) | note: ubiquitin-assisted oligomerization with Smad3;  regulation of TGF-beta signaling | PMID 12794086
- K519 ubiquitylation: DYPRQSIkETPCWIE | domain MH2 | function: protein degradation | process: cell differentiation, induced; signaling pathway regulation | note: TGF-beta signaling; inhibits Activin-BMP signaling | PMID 19135894; 28468752
